Regulon: HIR1 regulon
Species: Saccharomyces cerevisiae S288C
Database: Gene Ontology annotations (SGD)
Regulator gene: S000000104, Hir1p

Repressed targets (2):
- HTB1 (S000002632), histone H2B: target of negative regulation of transcription by RNA polymerase II, direct assay, PMID 9001207
- HTA1 (S000002633), histone H2A: target of negative regulation of transcription by RNA polymerase II, direct assay, PMID 9001207
